CLIC5 (Homo sapiens): relations recorded in PhosphoSitePlus

CLIC5 has its phosphorylation controlled by FYN [PMID 10930415].